Type: small molecule
Organism: Homo sapiens

Targets:
[this small molecule] up-regulates the quantity of ADP-D-ribose(2-) (small molecule) as its precursor. PMID 32257385

Regulator: 2''-O-acetyl-ADP-D-ribose(2-)
Identifier: CHEBI:83767